Text mining of the figure suggests these Homo sapiens genes: ADA, ADO, ADK, MAFG, CTNNB1

Caption: Biochemical compartmentalization of adenosine metabolism in astrocytes. In the cytoplasm, adenosine relies on adenosine deaminase, the cytoplasmic form of adenosine kinase (ADK‐S), AK and NDPK to regenerate ATP. In addition, promoting AK activities contribute to the degradation of pyruvate kinase M2 (PKM2). Enhancing NDPK activities contribute to the enucleation of β‐catenin and activation of astrocytes via phosphorylation of glycogen synthase kinase 3β (GSK3β). In the nucleus, adenosine is associated with transmethylation pathway. DNA methyltransferases (DNMTs) added methyl groups from S‐adenosylmethionine (SAM) to DNA (DNA‐CH3), and SAM is demethylated to S‐Adenosylhomocysteine (SAH). SAH can also be hydrolyzed to adenosine and homocysteine (Hcy) by S‐adenosyl‐L‐homocysteine hydrolase (SAHH). And then SAM is regenerated by methionine adenosyltransferase (MAT). Importantly, the nucleate form of adenosine kinase (ADK‐L) drives the flux of methyl groups by controlling adenosine flux in the nucleus. In addition, ADP‐ribose (ADPR) is used by the pyrophosphatase NUDIX5 to generate nuclear ATP, which is linked to adenosine storage through the conversion of AMP. The red arrow shows changes in enzyme activity in astrocytes during brain injury. The yellow rectangles represent current treatments for adenosine‐related enzymes
Paper: Emerging Roles of Adenosine Metabolism in Astrocytes During Brain Injury. Shu Zhu, et al. CNS Neurosci Ther. 2026 May;32(5). PMC13176781, F3
Pathway figure: Biochemical compartmentalization of adenosine metabolism in astrocytes
